Relations of Homo sapiens 3alpha-hydroxy-5beta-androstan-17-one in Recon X, through Pathway Commons
These relations were computed from reaction records, so a cited paper may support only one of the underlying steps.

3alpha-hydroxy-5beta-androstan-17-one is used to produce 3alpha-hydroxy-5beta-androstan-17-one 3-glucosiduronic acid [PMID 9295054, 15117964]; UDP(3-) [PMID 9295054, 15117964].
3alpha-hydroxy-5beta-androstan-17-one reacts with UDP-alpha-D-glucuronate(3-) [PMID 9295054, 15117964].